Pathway: propanoate degradation
Organism: Streptococcus mutans serotype c (strain ATCC 700610 / UA159)

Class: Organic acid metabolism

Member: Aconitate hydratase A, gene acn (SMU_670), UniProt Q59938, EC 4.2.1.3, 4.2.1.99
  citrate = D-threo-isocitrate [RHEA:10336]
  (2S,3R)-3-hydroxybutane-1,2,3-tricarboxylate = 2-methyl-cis-aconitate + H2O [RHEA:17941]
  Cofactors: [4Fe-4S] cluster
  Evidence for the pathway: by similarity
